Caption: In healthy kidney cells, the cysto-protein complex interacts with tuberin. Hamartin and tuberin form a complex and localize in the basal body. Tuberin is a GTPase activating protein (GAP) which controls the activity of Rheb. Tuberin inactivates Rheb, thereby inhibiting the mTOR pathway. In polycystic kidneys, however, tuberin is no longer protected in this complex and is phosphorylated by Akt, RSK (via ERK). As a result, tubulin is unable to form a heteradimer with hamartin. Hence, tuberin is no longer able inhibit Rheb, and the mTOR pathway is activated.
Paper: Calcium-mediated mechanisms of cystic expansion. Shakila Abdul-Majeed, et al. Biochim Biophys Acta. ;1812(10):1281-1290. PMC3043160, Figure 7
Pathway figure: Calcium-mediated mechanisms of cystic expansion
